TNFRSF10D (tumor necrosis factor receptor superfamily, member 10d, decoy with truncated death domain)
Signalling relations curated in SPIKE. Organism: Homo sapiens.

- Member of: TNFRSF10 (family); TRAILR (family)
- Upstream: TP53 activates (+) TNFRSF10D by transcription regulation [Liu 2005, PMID 16230375]
- Upstream: TNFSF10 activates (+) TNFRSF10D by physical interaction [Degli-Esposti 1997, PMID 9430226]
- Interacts with: MYH10 (Y2H) [PMID 17145710, 17353931]; SHMT2 (Y2H) [PMID 17145710]; SEPHS1 (Y2H) [PMID 17145710, 17353931]; COPB2 (Y2H) [PMID 17145710]; LRPPRC (Y2H) [PMID 17145710, 17353931]; MIF (Y2H) [PMID 17145710, 17353931]; ACLY (Y2H) [PMID 17145710]; TKT (Y2H) [PMID 17145710]; SMC2 (IP) [PMID 17353931]; PSMD1 (Y2H) [PMID 17145710]; NUDC (Y2H) [PMID 17145710]; HSPE1 (Y2H) [PMID 17145710]; TRIM28 (Y2H) [PMID 17145710, 17353931]; WDR1 (Y2H) [PMID 17145710, 17353931]; MARS1 (Y2H) [PMID 17145710]; HNRNPM (Y2H) [PMID 17145710, 17353931]; MTHFD1 (Y2H) [PMID 17145710, 17353931]; DAB2IP (IP) [PMID 17353931]; RHPN2 (Y2H) [PMID 17145710]; PSMC1 (Y2H) [PMID 17145710]; CALR (Y2H) [PMID 17145710]; SF3A1 (Y2H) [PMID 17145710, 17353931]; XPO5 (Y2H) [PMID 17145710, 17353931]; PDCD6IP (Y2H) [PMID 17145710]; SF3B3 (Y2H) [PMID 17145710, 17353931]
- Interacts with: CYCS (Y2H) [PMID 17145710, 17353931]; PLS3 (Y2H) [PMID 17145710, 17353931]; GANAB (Y2H) [PMID 17145710, 17353931]; IMPDH2 (Y2H) [PMID 17145710, 17353931]; HYOU1 (Y2H) [PMID 17145710, 17353931]; VARS1 (Y2H) [PMID 17145710, 17353931]; KIF5B (Y2H) [PMID 17145710, 17353931]; DHX9 (IP) [PMID 17353931]; PFAS (Y2H) [PMID 17145710, 17353931]; IQGAP1 (Y2H) [PMID 17145710, 17353931]; RANBP1 (Y2H) [PMID 17145710]; RBBP4 (Y2H) [PMID 17145710, 17353931]; CSDE1 (Y2H) [PMID 17145710, 17353931]; USP5 (Y2H) [PMID 17145710, 17353931]; PABPC4 (Y2H) [PMID 17145710, 17353931]; GSPT1 (Y2H) [PMID 17145710]; MTPN (Y2H) [PMID 17145710]